Pathway figure: I-ASD p-proteome network analysis
Paper: Dysregulation of mTOR signaling mediates common neurite and migration defects in both idiopathic and 16p11.2 deletion autism neural precursor cells. Smrithi Prem, et al. eLife. 2024;13:e82809. PMC11003747, SF3_1
Candidate Homo sapiens genes, from OCR of the figure and alias matching: WNT1, WNT2, WNT2B, WNT3, WNT3A, WNT4, WNT6, WNT7A, WNT7B, WNT8A, WNT8B, WNT9A, WNT9B, WNT10A, WNT10B, WNT11, WNT16, WNT5A, WNT5B, PALLD, THRAP3, RBMX, LSM2, EIF3A, EIF6, EIF3J, NES, RPS6, ANGPT1, ANGPT2, ANGPT4, AREG, BDNF, CSF1, EFNA1, EFNA2, EFNA3, EFNA4, EFNA5, EGF, EREG, FGF1, FGF10, FGF16, FGF17, FGF18, FGF19, FGF2, FGF20, FGF21, FGF22, FGF23, FGF3, FGF4, FGF5, FGF6, FGF7, FGF8, FGF9, FLT3LG, HGF, IGF1, IGF2, INS, KITLG, NGF, NTF3, NTF4, PDGFA, PDGFB, PDGFC, PDGFD, PGF, TGFA, VEGFA, VEGFB, VEGFC, VEGFD, SRRM2, CDK12, CDK1, CDK2, PRPF40A, YBX1, AKT1, AKT2, AKT3, BRD4, ZC3H18, RBM27, MLST8, SOX5, PRKAA1, PRKAA2, PRKAB1, PRKAB2, PRKAG1, PRKAG2, PRKAG3, RBM25, SMARCC1

Caption: Network analysis of I-ASD p-proteome showing the most enriched/represented protein points of convergence. mTOR and associated pathway members (AKT, RPS6, EIFs, P70 S6K) are highly enriched particularly looking at the left side of the image.
